Regulon: RbsR regulon
Organism: Vibrio harveyi ATCC BAA-1116
Source: RegPrecise 3
Regulator type: Transcription factor
Regulation mode: repressor
Size: 6 genes in 1 operons
Method: comparative genomics reconstruction; positions are relative to the first gene's start codon
Biological process: Ribose utilization
Effector: Ribose
Regulator family: LacI
Regulator locus tag: VIBHAR_06141
Regulog: RbsR - Vibrionales

Regulated operons:
- rbsD-rbsA-rbsC-rbsB-rbsK-rbsR. Sites: CTATCGAAACGTTTCGATTT at -222 (score 6.2); TCATCGAAACGTTTCGATGT at -95 (score 7). Genes: rbsD (VIBHAR_06146): D-ribose pyranase (D-ribose mutarotase) (EC 5.5.1.n1); rbsA (VIBHAR_06145): Ribose ABC transport system, ATP-binding protein RbsA (TC 3.A.1.2.1); rbsC (VIBHAR_06144): Ribose ABC transport system, permease protein RbsC (TC 3.A.1.2.1); rbsB (VIBHAR_06143): Ribose ABC transport system, periplasmic ribose-binding protein RbsB (TC 3.A.1.2.1); rbsK (VIBHAR_06142): Ribokinase (EC 2.7.1.15); rbsR (VIBHAR_06141): Transcriptional repressor of ribose utilization, LacI family.
